ATG16L1: pathway-derived functional interactions
Reactome functional interaction network. Organism: Homo sapiens.

ATG16L1 acts on [catalysis] ATG3.
ATG16L1 is functionally linked, without direction, to [same complex, shared input] ATG12, ATG5, WIPI2.
ATG16L1 is inhibited by (-) [inhibition] ATG16L2.